Complex: Exocyst EXOC5-EXOC6-EXOC7 subcomplex
Species: Homo sapiens
Database: CORUM
Synonyms: Exocyst sec10-sec15-exo70 subcomplex
Functions: exocytosis
Cell line: HEK-293T cells
Purification: coimmunoprecipitation; fluorescence microscopy
Reference: PMID 25964651

Subunits (3):
- EXOC5 (exocyst complex component 5): Exocyst complex component 5
- EXOC7 (exocyst complex component 7): Exocyst complex component 7
- EXOC6 (exocyst complex component 6): Exocyst complex component 6
